Interactions between nTreg (A) or IL-2 activated inducible Treg (Tr1) with effector T cells (Teff) mediated by the adenosine and PGE2 pathways
The Role of the Adenosinergic Pathway in Immunosuppression Mediated by Human Regulatory T Cells (Treg). T.L. Whiteside, et al. Curr Med Chem. ;18(34):5217-5223. PMC3721332, F2

Candidate Homo sapiens genes, from OCR of the figure and alias matching: CD4, FOXP3, MT-CO2
